Relations of Homo sapiens MIR23C in Comparative Toxicogenomics Database, through Pathway Commons

MIR23C is affected by paraquat [PMID 25314302]; progesterone [PMID 30328349].